# JMJD6 (jumonji domain containing 6, arginine demethylase and lysine hydroxylase)

Organism: Homo sapiens
Source: PhosphoSitePlus kinase-substrate dataset
Notation: residue and position, then seven residues on each side, with modifiable residues in lower case

Substrates (1):
- H2AX (H2A.X variant histone): Y39 RLLRkGHyAERVGAG in Histone (in vivo and in vitro)
